EC 2.2.1.6: acetolactate synthase (BRENDA) (part 14 of 20)
Reaction: 2 pyruvate = 2-acetolactate + CO2

Function (continued):
- metabolism (fermentation pathways in Klebsiella pneumoniae, overview. The biosynthesis route of 2,3-BD in Klebsiella pneumoniae proceeds via pyruvate, acetolactate, and acetoin to 2,3-BD. 2,3-BD production from pyruvate involves three enzymes, namely, 2-acetolactate synthase (ALS), 2-acetolactate decarboxylase (ALDC), and acetoin reductase (AR). These enzymes catalyze the production of acetolactate from pyruvate, acetoin from acetolactate, and 2,3-BD from acetoin); Klebsiella pneumoniae [Guo 2014]
- metabolism (isoform Ilv2 plays a crucial role in isoleucine and valine biosynthesis, isoform Ilv6 contributes to isoleucine and leucine biosynthesis); Pyricularia oryzae [Du 2013]
- metabolism (key enzyme for the biosynthesis of branched-chain amino acids (valine, leucine and isoleucine) that are required for plant growth); Myosoton aquaticum [Liu 2015]
- metabolism (strain IL1403 is able to cometabolize pyruvate and glucose at low pH, producing lactate, acetate as well as diacetyl/acetoin compounds. The enzyme is involved in the pyruvate metabolism in Lactococcus lactis, overview); Lactococcus lactis [Zuljan 2014]
- metabolism (the bacterial anabolic enzyme form catalyzes the first step in biosynthesis of branched amino acids isoleucine, leucine and valine. It catalyzes the first and the most crucial step which is either the self condensation of pyruvate to form 2-acetolactate or the condensation between lactate and 2-ketobutyrate to form 2-aceto-2-hydroxybutyrate. 2-acetolactate and 2-aceto-2-hydroxybutyrate serve as the precursors for the synthesis of leucine and valine while latter serves as the precursor for the synthesis of isoleucine. In some bacteria, the enzyme is responsible for the formation of butanediol and other products of fermentation); Mycobacterium tuberculosis [Gokhale 2015]
- metabolism (the bacterial anabolic enzyme form catalyzes the first step in biosynthesis of branched amino acids isoleucine, leucine and valine. It catalyzes the first and the most crucial step which is either the self condensation of pyruvate to form 2-acetolactate or the condensation between lactate and 2-oxobutyrate to form 2-aceto-2-hydroxybutyrate. 2-acetolactate and 2-aceto-2-hydroxybutyrate serve as the precursors for the synthesis of leucine and valine while latter serves as the precursor for the synthesis of isoleucine. In some bacteria, the enzyme is responsible for the formation of butanediol and other products of fermentation); Salmonella enterica subsp. enterica serovar Typhimurium, Pseudomonas aeruginosa, Escherichia coli [Gokhale 2015]
- metabolism (the enzyme catalyzes the first step in biosynthesis of branched amino acids isoleucine, leucine and valine); Saccharomyces cerevisiae [Gokhale 2015]
- metabolism (the enzyme is involved in the branched chain amino acid biosynthesis); Mycobacterium tuberculosis [Baig 2013]
- metabolism (the first enzyme of the biosynthetic pathway that produces the branched-chain of the essential amino acids L-valine, L-leucine, and L-isoleucine); Chenopodium quinoa [Mestanza 2015]
- metabolism (there are two enzymes in nature that are known to produce 2-acetolactate from pyruvate, a catabolic ALS encoded by the alsSD operon, which is involved in the production of acetoin and butanediol, and ananabolic 2-acetohydroxyacid synthase (AHAS) that participates in biosynthesis of the branched chain amino acids isoleucine, leucine and valine. The flux of 2-acetolactate toward amino acid biosynthesis is regulated via allosteric activation of 2-acetolactate decarboxylase, ALDC, by either valine or leucine); Pyrococcus furiosus [Nguyen 2016]
- physiological function (MoIlv2 plays a crucial role in isoleucine and valine biosynthesis, whereas MoIlv6 contributes to isoleucine and leucine biosynthesis, both genes are required for fungal pathogenicity. MoIlv2 and MoIlv6 play a critical role in maintaining the balance of intracellular amino acid levels. And MoIlv2 and MoIlv6 are involved in aerial hyphal growth, pigmentation, conidial morphogenesis and pathogenicity on rice and barley); Pyricularia oryzae [Du 2013]
- physiological function (Pyrococcus furiosus produces acetoin as amajor end product at growth temperatures below 85°C in a temperature-dependent manner via a acetolactate synthase whose gene expression and biochemical function are temperature-dependent); Pyrococcus furiosus [Nguyen 2016]
- physiological function (catabolic acetolactate synthase from Enterococcus faecalis is a FAD-independent enzyme, which catalyzes the condensation of two molecules of pyruvate to produce acetolactate); Enterococcus faecalis [Lee 2015]
- physiological function (complete inactivation of the acetolactate synthase in Corynebacterium glutamicum DM1729 and DM1933 by deletion of the ilvB gene, encoding the catalytic subunit, leads to L-valine, L-isoleucine, and L-leucine auxotrophy and to improved L-lysine production); Corynebacterium glutamicum [Blombach 2009]
- physiological function (deletion of gene ilv2 encoding acetolactate synthase results in loss of viability during isoleucine and valine starvation due to 2-oxobutanoate accumulation. Rapamycin further decreases vialbility of the mutant. Recovery from starvation is influenced by the carbon source present during recovery); Saccharomyces cerevisiae [Kingsbury 2009]
- physiological function (deletion of gene ilv2 encoding acetolactate synthase results in significant attenuation of virulence and a grater than 100fold reduction in viability after only four hours of isoleucine and valine starvation due to 2-oxobutanoate accumulation. Rapamycin increases vialbility of both ilv1 and ilv2 mutants. Recovery from starvation is influenced by the carbon source present during starvation); Candida albicans [Kingsbury 2009]
- physiological function (the enzyme contributes to pH homeostasis in acid stress conditions); Lactococcus lactis [Zuljan 2014]
- physiological function (the enzyme is involved in the production of acetoin (3-hydroxybutanone) as a major product at growth temperatures below 80°C. Acetoin is produced by wild-type Pyrococcus furiosus during growth at sub-optimal temperatures below 80°C); Pyrococcus furiosus [Nguyen 2016]
- physiological function (the enzyme plays a critical role in maintaining the balance of intracellular amino acid level, is involved in aerial hyphal growth, pigmentation, conidial morphogenesis, and is required for fungal pathogenicity); Pyricularia oryzae [Du 2013]
- physiological function (transformation of a H+-ATPase defective strain with a C-terminal truncation of acetohydroxyacid synthase gene ilvBN results in increased valine production from 21.7 mM for wild-type to 46.7 mM and increase in the valine intermediate acetoin. Inserting acetohydroxyacid isomeroreductase gene into the ilvBN plasmid further increases valine producion); Corynebacterium glutamicum [Wada 2008]

Expression:
- expression level is 0.16 relative to sigA mRNA. Genome sequence of Mycobacterium tuberculosis reveals four genes encoding catalytic subunits, and one regulatory subunit, ilvN. All these genes are expressed in Mycobacterium tuberculosis growing in vitro; Mycobacterium tuberculosis [Singh 2011]
- expression level is 0.53 relative to sigA mRNA. Genome sequence of Mycobacterium tuberculosis reveals four genes encoding catalytic subunits, and one regulatory subunit, ilvN. All these genes are expressed in Mycobacterium tuberculosis growing in culture; Mycobacterium tuberculosis [Singh 2011]
- expression level is 0.6 relative to sigA mRNA. Genome sequence of Mycobacterium tuberculosis reveals four genes encoding catalytic subunits, and one regulatory subunit, ilvN. All these genes are expressed in Mycobacterium tuberculosis growing in vitro; Mycobacterium tuberculosis [Singh 2011]
- expression level is 0.63 relative to sigA mRNA. Genome sequence of Mycobacterium tuberculosis reveals four genes encoding catalytic subunits, and one regulatory subunit, ilvN. All these genes are expressed in Mycobacterium tuberculosis growing in vitro; Mycobacterium tuberculosis [Singh 2011]
- leucine controls isozyme AHAS III production in Escherichia coli; Escherichia coli [Gokhale 2015]
- maximum gene expression between 72 and 80 °C; Pyrococcus furiosus [Nguyen 2016]
- up-regulated (expression is upregulated in extended stationary phase, ex vivo, and in acid stress and hypoxic environments); Mycobacterium tuberculosis [Singh 2011]
- up-regulated (the mutant enzyme S627N mRNA level is increased after imazethapyr or imazamox application); Oryza sativa Indica Group [Piao 2018]

Localisation:
- chloroplast; Triticum aestivum, Arabidopsis thaliana, Chenopodium quinoa, Oryza sativa Japonica Group [Southan 1996, Shimizu 2008, Mestanza 2015, Buffon 2020]
- chloroplast (an N-terminal peptide, which is subsequently removed, is required to direct the protein to chloroplasts in plants); Nicotiana tabacum, Arabidopsis thaliana, Brassica napus, Helianthus annuus, Gossypium hirsutum [Duggleby 2008]
- cytoplasm; Pyrococcus furiosus [Nguyen 2016]
- mitochondrion; Saccharomyces cerevisiae, Euglena gracilis, Neurospora crassa, Pyricularia oryzae [Ryan 1974, Oda 1982, Kuwana 1975, Glatzer 1972, Dasari 2011, Du 2013]
- mitochondrion (MoIlv2 and MoIlv6 are both localized to the mitochondria and the signal peptide of MoIlv6 is critical for its localization); Pyricularia oryzae [Du 2013]
- mitochondrion (an N-terminal peptide, which is subsequently removed, is required to direct the protein to mitochondria in fungi); Saccharomyces cerevisiae [Duggleby 2008]
- plastid stroma; Brassica napus [Bekkaoui 1993]

Source tissue:
- growth conditions and pH-dependencies of wild-type and mutant als strains, overview; Lactococcus lactis [Zuljan 2014]
- no production of acetoin and butanediol at temperatures above 85°C, best production rates at 75-80°C, profile overview; Pyrococcus furiosus [Nguyen 2016]
- the conservation of multiple AHAS isoforms in sunflower seems to result from different expression requirements controlled by tissue-specific regulatory mechanisms at different developmental stages, tissue-specific localization and activity of AHAS isozymes evaluated at several developmental stages, transcriptional levels of ahas genes, overview; Helianthus annuus [Ochogavia 2014]
- callus (derived from anther culture); Oryza sativa [Okuzaki 2007]
- cell culture; Oryza sativa [Kawai 2007]
- cell suspension culture; Zea mays [Singh 1988a, Singh 1988b, Muhitch 1987]
- cotyledon; Brassica napus [Bekkaoui 1993]
- embryo; Helianthus annuus [Ochogavia 2014]
- embryo (maximal expression of ahas2 in immature flowers and embryos); Helianthus annuus [Ochogavia 2014]
- embryo (maximal expression of ahas3 in immature flowers and embryos); Helianthus annuus [Ochogavia 2014]
- embryo (maximal expression of isoforms ahas2 and ahas3 in embryo); Helianthus annuus [Ochogavia 2014]
- flower; Helianthus annuus [Ochogavia 2014]
- flower (maximal expression of ahas2 in immature flowers and embryos); Helianthus annuus [Ochogavia 2014]
- flower (maximal expression of ahas3 in immature flowers and embryos); Helianthus annuus [Ochogavia 2014]
- flower (maximal expression of isoforms ahas2 and ahas3 in immature flowers); Helianthus annuus [Ochogavia 2014]
- hypocotyl; Helianthus annuus [Ochogavia 2014]
- leaf; Spinacia oleracea, Triticum aestivum, Brassica napus, Oryza sativa, Myosoton aquaticum, Helianthus annuus, Poa annua, Raphanus sativus [Delfourne 1994, Southan 1996, Liu 2008, Okuzaki 2007, Liu 2015, Ochogavia 2014, Brosnan 2016, Vercellino 2018]
- leaf (highest expression and activity of isoform ahas1); Helianthus annuus [Ochogavia 2014]
- leaf (highest expression for gene ahas1 in leaves); Helianthus annuus [Ochogavia 2014]
- mycelium; Pyricularia oryzae [Du 2013]
- root; Triticum aestivum, Brassica rapa subsp. oleifera, Helianthus annuus [Southan 1996, Wang 2007, Ochogavia 2014]
- seedling; Triticum aestivum, Helianthus annuus [Southan 1996, Ochogavia 2014]
- shoot; Hordeum vulgare, Schoenoplectiella juncoides [Delfourne 1994, Durner 1988, Yoon 2003b, Yamato 2013]
- shoot (etiolated); Hordeum vulgare [Chong 1997]

Post-translational modification:
- proteolytic modification (enzyme contains a N-terminal mitochondrial targeting sequence); Saccharomyces cerevisiae [Dasari 2011]
- proteolytic modification (the N-terminal peptide of the precursor protein is removed); Nicotiana tabacum, Arabidopsis thaliana, Brassica napus, Helianthus annuus, Gossypium hirsutum, Saccharomyces cerevisiae [Duggleby 2008]
- side-chain modification (6 atoms of phosphorus tightly bound to one molecule of enzyme, 3 molecules of cocarboxylase tightly bound per molecule of enzyme); Klebsiella aerogenes [St¸rmer 1969]
- side-chain modification (disulfide bond between C163 and C309); Nicotiana tabacum [Shin 2000]

Variants:
- among 28 populations resistant to herbiced tribenuron, nine individuals have only the mutant ALS gene and are homozygous, 18 individuals have both the wild type and the mutant ALS gene and are heterozygous, whereas one individual is heterozygous but with two different mutant ALS alleles; Papaver rhoeas [Kaloumenos 2009]
- cloning of a herbicide-resistant acetohydroxyacid synthase gene from Pseudomonas sp. Lm10. Sequence analysis shows that the regulatory subunit of the resisitant enzyme is identical to that of Pseudomonas putida KT2440, whereas six mutations are found in the catalytic subunit, i.e. resistant AHAS/sensitive AHAS: H134N, A135P, S136T, I210V, F264Y, and S486W; Pseudomonas sp. [Lang 2011]
- construction of a mutant with a deleted C-terminal domain in the regulatory subunit IlvN. The constructed enzyme shows altered kinetic properties, i.e., an about twofold-lower Km for the substrate pyruvate and an about fourfold-lower Vmax, a slightly increased Km for the substrate alpha-ketobutyrate with an about twofold-lower Vmax, and insensitivity against the inhibitors L-valine, L-isoleucine, and L-leucine. Introduction of the mutant into the L-lysine producers Corynebacterium glutamicum DM1729 and DM1933 increases L-lysine formation by 43% and 36%, respectively. Complete inactivation of the AHAS in Corynebacterium glutamicum DM1729 and DM1933 by deletion of the ilvB gene, encoding the catalytic subunit of AHAS, leads to L-valine, L-isoleucine, and L-leucine auxotrophy and to further-improved L-lysine production. In batch fermentations, the mutant produces about 85% more L-lysine and shows an 85%-higher substrate-specific product yield; Corynebacterium glutamicum [Blombach 2009]
- engineering of a strain of Pyrococcus furiosus to contain an additional pathway for ethanol production. Enzyme ALS deletion abolishes acetoin formation and improves ethanol production in the alcohol dehydrogenase ADHA strain. High level expression of enzyme ALS uncouples the temperature-dependence of acetoin formation; Pyrococcus furiosus [Nguyen 2016]
- expression of an Ilv2 variant that lacks the N-terminal mitochondrial targeting sequence leads to highly elevated diacetyl levels comparable to a petite strain. Expression of a mutant allele of the gamma-subunit of the F1-ATPase, ATP3-5, could be an attractive way to reduce diacetyl formation by petite strains; Saccharomyces cerevisiae [Dasari 2011]
- generation of the deletion mutants DELTAMoilv2 and DELTAMoilv6. Phenotypic analysis shows that both mutants are auxotrophic for leucine, isoleucine and valine, and are defective in conidial morphogenesis, appressorial penetration and pathogenicity; Pyricularia oryzae [Du 2013]
- genotyping by random mutagenesis, error-prone PCR and mutant library screening leading to the identification of a quadruple mutant with 3.1fold higher acetaldehyde-forming activity than the wild-type, mutant reaction-specificity profiles; Thermus thermophilus [Cheng 2016]
- identification and phenotypes of herbicide-resistant mutant enzymes, overview; Escherichia coli, Nicotiana tabacum, Arabidopsis thaliana, Brassica napus, Helianthus annuus, Gossypium hirsutum, Saccharomyces cerevisiae [Duggleby 2008]
- identification of naturally occuring mutations leading to herbicide resistance of the plants, e.g. chlorsulfuron-resistant plants, overview. ALS-inhibiting herbicides occur in Lactuca serriola within a relatively small geographical area; Lactuca serriola [Lu 2007]
- isozyme AHAS II mutants of residues Phe109, Met250, Arg276 and Trp464 are nearly inactive in (S)-2-acetolactate formation, but show increased activity with pyruvate and benzaldehyde compared to the wild-type isozyme; Escherichia coli [McCourt 2005]
- mutants with overexpression of 2-acetolactate synthase (ALS), 2-acetolactate decarboxylase, and acetoin reductase, either individually or in combination, are constructed to improve 2,3-butanediol production in Klebsiella pneumoniae. The strain (KG-rs) that overexpresses both 2-acetolactate synthase and acetoin reductase shows an improved 2,3-butanediol yield. When cultured in the media with five different carbon sources (glucose, galactose, fructose, sucrose, and lactose), the mutant exhibits higher 2,3-butanediol productivity and production than the parental strain in all the tested carbon sources except for lactose. The 2,3-butanediol production of strain KG-rs in a batch fermentation with glucose as the carbon source is 12% higher than that of the parental strain, overview; Klebsiella pneumoniae [Guo 2014]
- mutations of the residues M8 and M13 of the small, regulatory subunit encoded by gene ilvN result in reduced sensitivity of the mutant enzymes to feedback inhibition which leads to increased production of valine as well as of isoleucine and leucine; Corynebacterium glutamicum [Elisakova 2005]
- several mutations, including deletion mutations W548deletion, P171deletion and S627deletion, reduce the enzyme's sensitivity to herbicides, overview; Oryza sativa [Kawai 2007]
- shortening of the regulatory subunit to 107 residues reduces the interaction with the catalytic subunit essentially; Streptomyces virginiae [Kyselkova 2010]
- structure-guided mutagenesis strategy to generate enzyme AlsS variants; Bacillus subtilis [Sommer 2015]
- substrate specificities and enantioselectivities of wild-type and mutant enzymes, overview; Azoarcus sp. [Loschonsky 2014a]
- the 138th (alanine) and 404th (valine) residues in the subunit IlvB play important roles in the substrate preference of the condensation reaction catalyzed by the enzyme; Corynebacterium glutamicum [Liu 2019]
- the 138th (valine) and 404th (alanine) residues in the subunit IlvB play important roles in the substrate preference of the condensation reaction catalyzed by the enzyme. The 138th valine of subunit IlvB is beneficial for the L-valine biosynthesis; Corynebacterium glutamicum [Liu 2019]
- the aspartate substitution significantly affects the activation of thiamine diphosphate. The Kc for thiamine diphosphate is determined to be 280fold higher than that of wild-type cALS; Enterococcus faecalis [Lee 2013a]
- A108V (naturally occuring mutation); Escherichia coli [Duggleby 2008]
- A117D (naturally occuring mutation); Saccharomyces cerevisiae [Duggleby 2008]
- A117E (naturally occuring mutation); Saccharomyces cerevisiae [Duggleby 2008]
- A117F (naturally occuring mutation); Saccharomyces cerevisiae [Duggleby 2008]
- A117H (naturally occuring mutation); Saccharomyces cerevisiae [Duggleby 2008]
- A117I (naturally occuring mutation); Saccharomyces cerevisiae [Duggleby 2008]
- A117K (naturally occuring mutation); Saccharomyces cerevisiae [Duggleby 2008]
- A117L (naturally occuring mutation); Saccharomyces cerevisiae [Duggleby 2008]
- A117M (naturally occuring mutation); Saccharomyces cerevisiae [Duggleby 2008]
- A117N (naturally occuring mutation); Saccharomyces cerevisiae [Duggleby 2008]
- A117P (naturally occuring mutation); Saccharomyces cerevisiae [Duggleby 2008]
- A117Q (naturally occuring mutation); Saccharomyces cerevisiae [Duggleby 2008]
- A117R (naturally occuring mutation); Saccharomyces cerevisiae [Duggleby 2008]
- A117S (naturally occuring mutation); Saccharomyces cerevisiae [Duggleby 2008]
- A117T (naturally occuring mutation); Saccharomyces cerevisiae [Duggleby 2008]
- A117V (naturally occuring mutation); Saccharomyces cerevisiae [Duggleby 2008]
- A117W (naturally occuring mutation); Saccharomyces cerevisiae [Duggleby 2008]
- A117Y (naturally occuring mutation); Saccharomyces cerevisiae [Duggleby 2008]
- A121T (naturally occuring mutation); Nicotiana tabacum [Duggleby 2008]
- A122V (Nicotiana tabacum plants with transplastomic expression of mutant are specifically tolerant to pyrimidinylcarboxylate, imidazolinon, and sulfonylurea/pyrimidinylcarboxylate herbicides, respectively); Arabidopsis thaliana [Shimizu 2008]
- A122V (naturally occuring mutation); Arabidopsis thaliana [Duggleby 2008]
- A122V (reduced affinity for all Mg2+, thiamine diphosphate and FAD); Arabidopsis thaliana [Chang 1998]
- A200C (naturally occuring mutation); Saccharomyces cerevisiae [Duggleby 2008]
- A200D (naturally occuring mutation); Saccharomyces cerevisiae [Duggleby 2008]
- A200E (naturally occuring mutation); Saccharomyces cerevisiae [Duggleby 2008]
- A200R (naturally occuring mutation); Saccharomyces cerevisiae [Duggleby 2008]
- A200T (naturally occuring mutation); Saccharomyces cerevisiae [Duggleby 2008]
- A200V (naturally occuring mutation); Saccharomyces cerevisiae [Duggleby 2008]
- A200W (naturally occuring mutation); Saccharomyces cerevisiae [Duggleby 2008]
- A200Y (naturally occuring mutation); Saccharomyces cerevisiae [Duggleby 2008]
- A205F (site-directed mutagenesis, the enzyme mutation confers resistance to imidazolinone, sulfonylurea, triazolopyrimidines, sulfonylaminocarbonyl triazolinones, and pyrimidinyl(thio)benzoate herbicides); Arabidopsis thaliana [Brosnan 2016]
- A205F (the A205F substitution in acetolactate synthase, confirmed in a population of allotetraploid annual bluegrass, confers resistance to imidazolinone, sulfonylurea, triazolopyrimidines, sulfonylamino-carbonyl-triazolinones, and pyrimidinyl (thio) benzoate herbicides); Poa annua [Brosnan 2016]
- A205F (the A205F substitution in acetolactate synthase, confirmed in a population of allotetraploid annual bluegrass, confers resistance to imidazolinone, sulfonylurea, triazolopyrimidines, sulfonylaminocarbonyl triazolinones, and pyrimidinyl(thio)benzoate herbicides); Poa annua [Brosnan 2016]
- A205F (the mutation confers high resistance to imidazolinones, sulfonylureas, triazolopyrimidines, sulfonylamino-carbonyl-triazolinones, and pyrimidinyl (thio) benzoate herbicides); Poa annua [Brosnan 2016]
- A205V (naturally occuring mutation); Helianthus annuus [Duggleby 2008]
- A205V (site-directed mutagenesis); Arabidopsis thaliana [Brosnan 2016]
- A205V (the mutation confers resistance to imidazolinones, sulfonylureas, triazolopyrimidines, sulfonylamino-carbonyl-triazolinones, and pyrimidinyl (thio) benzoate herbicides); Poa annua [Brosnan 2016]
- A26V (naturally occuring mutation); Saccharomyces cerevisiae [Duggleby 2008]
- A36V site-directed mutagenesis of the regulatory subunit, the mutant is resistant to inhibition by valine; Escherichia coli [Kaplun 2006]
- A96T (the naturally occuring mutation reduces the enzyme's sensitivity to herbicides); Oryza sativa [Kawai 2007]
- A96V (the naturally occuring mutation reduces the enzyme's sensitivity to herbicides); Oryza sativa [Kawai 2007]
- C163S (labile, readlily degraded); Nicotiana tabacum [Shin 2000]
- C309S (labile, readlily degraded); Nicotiana tabacum [Shin 2000]
- C411A (no enzymic activity, no binding of FAD); Nicotiana tabacum [Shin 2000]
- C607S (no significant effects); Nicotiana tabacum [Shin 2000]
- C83A (about 91% of wild-type activity); Escherichia coli [Belenky 2012]
- C83S (about 126% of wild-type activity); Escherichia coli [Belenky 2012]
- C83T (about 41% of wild-type activity); Escherichia coli [Belenky 2012]
- D374A (naturally occuring mutation); Nicotiana tabacum [Duggleby 2008]
- D374A (substrate inhibition at high concentrations, strong resistance to Londax and Cadre, 10fold increase in activation efficiency for thiamine diphosphate); Nicotiana tabacum [Le 2005a]
- D374A/D375A (strong resistance to Londax and to C, about 2fold increase in affinity for FAD, decrease in activation efficiency for thiamine diphosphate); Nicotiana tabacum [Le 2005a]
- D374E (greatly reduced activity, strong resistance to Londax, 8fold increase in affinity for FAD, decrease in activation efficiency for thiamine diphosphate); Nicotiana tabacum [Le 2005a]
- D374E/D375E (strong resistance to Londax and to C); Nicotiana tabacum [Le 2005a]
- D375A (about 10fold increase in Km-value, strong resistance to Londax); Nicotiana tabacum [Le 2005a]
- D375A (naturally occuring mutation); Nicotiana tabacum [Duggleby 2008]
- D375E (about 3fold reduction in Km-value, strong resistance to Londax, about 3fold increase in activation efficiency of FAD); Nicotiana tabacum [Le 2005a]
- D375E (naturally occuring mutation); Nicotiana tabacum [Duggleby 2008]

References:
[Ryan 1974] Ryan, E.D.; Kohlhaw, G.B. Subcellular localization of isoleucine-valine biosynthetic enzymes in yeast (1974), J. Bacteriol., 120, 631-637.
[Singh 1988a] Singh, B.K.; Stidham, M.A.; Shaner, D.L. Separation and characterization of two forms of acetohydroxy acid synthase from black mexican sweet corn cells (1988), J. Chromatogr., 444, 251-261.
[Singh 1988b] Singh, B.K.; Stidham, M.A.; Shaner, D.L. Assay of acetohydroxyacid synthase (1988), Anal. Biochem., 171, 173-179.
[Muhitch 1987] Muhitch, M.J.; Shaner, D.L.; Stidham, M.A. Imidazolinones and acetohydroxyacid synthase from higher plants (1987), Plant Physiol., 83, 451-456.
[Oda 1982] Oda, Y.; Nakano, Y.; Kitaoka, S. Properties and regulation of valine-sensitive acetolactate synthase from mitochondria of Euglena gracilis (1982), J. Gen. Microbiol., 128, 1211-1216.
[Kuwana 1975] Kuwana, H.; Date, M. Solubilization of valine-sensitive acetohydroxy acid synthetase from Neurospora mitochondria (1975), J. Biochem., 77, 257-259.
[Glatzer 1972] Glatzer, L.; Eakin, E.; Wagner, R.P. Acetohydroxy acid synthetase with a pH optimum of 7.5 from Neurospora crassa mitochondria: characterization and partial purification (1972), J. Bacteriol., 112, 453-464.
[St¸rmer 1969] St¸rmer, F.C.; Solberg, Y.; Hovig, T. The pH 6 acetolactate-forming enzyme from Aerobacter aerogenes. Molecular properties (1969), Eur. J. Biochem., 10, 251-260.
[Chang 1998] Chang, A.K.; Duggleby, R.G. Herbicide-resistant forms of Arabidopsis thaliana acetohydroxyacid synthase: characterization of the catalytic properties and sensitivity to inhibitors of four defined mutants (1998), Biochem. J., 333, 765-777.
[Delfourne 1994] Delfourne, E.; Bastide, J.; Badon, R.; Rachon, A.; Genix, P. Specificity of plant acetohydroxyacid synthase: formation of products and inhibition by herbicides (1994), Plant Physiol. Biochem., 32, 473-477.
[Bekkaoui 1993] Bekkaoui, F.; Schorr, P.; Crosby, W.L. Acetolactate synthase from Brassica napus: immunological characterization and quarternary structure of the native enzyme (1993), Physiol. Plant., 88, 475-484.
[Southan 1996] Southan, M.D.; Copeland, L. Physical and kinetic properties of acetohydroxyacid synthase from wheat leaves (1996), Physiol. Plant., 98, 824-832.
[Durner 1988] Durner, J.; Böger, P. Acetolactate synthase from barley (Hordeum vulgare L.): purification and partial characterization (1988), Z. Naturforsch. C, 43, 850-856.
[Chong 1997] Chong, C.K.; Chang, S.I.; Choi, J.D. Purification and characterization of acetolactate synthase from barley (1997), J. Biochem. Mol. Biol., 30, 274-279.
[Shin 2000] Shin, H.J.; Chong, C.K.; Chang, S.I.; Choi, J.D. Structural and functional role of cysteinyl residues in tobacco acetolactate synthase (2000), Biochem. Biophys. Res. Commun., 271, 801-806.
[Le 2005a] Le, D.T.; Yoon, M.Y.; Tae Kim, Y.; Choi, J.D. Two consecutive aspartic acid residues conferring herbicide resistance in tobacco acetohydroxy acid synthase (2005), Biochim. Biophys. Acta, 1749, 103-112.
[Yoon 2003b] Yoon, J.M.; Yoon, M.Y.; Kim, Y.T.; Choi, J.D. Characterization of two forms of acetolactate synthase from barley (2003), J. Biochem. Mol. Biol., 36, 456-461.
[Elisakova 2005] Elisakova, V.; Patek, M.; Holatko, J.; Nesvera, J.; Leyval, D.; Goergen, J.L.; Delaunay, S. Feedback-resistant acetohydroxy acid synthase increases valine production in Corynebacterium glutamicum (2005), Appl. Environ. Microbiol., 71, 207-213.
[Wang 2007] Wang, J.G.; Xiao, Y.J.; Li, Y.H.; Ma, Y.; Li, Z.M. Identification of some novel AHAS inhibitors via molecular docking and virtual screening approach (2007), Bioorg. Med. Chem., 15, 374-380.
[Kaplun 2006] Kaplun, A.; Vyazmensky, M.; Zherdev, Y.; Belenky, I.; Slutzker, A.; Mendel, S.; Barak, Z.; Chipman, D.M.; Shaanan, B. Structure of the regulatory subunit of acetohydroxyacid synthase isozyme III from Escherichia coli (2006), J. Mol. Biol., 357, 951-963.
[McCourt 2005] McCourt, J.A.; Duggleby, R.G. How an enzyme answers multiple-choice questions (2005), Trends Biochem. Sci., 30, 222-225.
[Liu 2008] Liu, F.; Zhang, F.; Jin, Z.; He, Y.; Fang, H.; Ye, Q.; Zhou, W. Determination of acetolactate synthase activity and protein content of oilseed rape (Brassica napus L.) leaves using visible/near-infrared spectroscopy (2008), Anal. Chim. Acta, 629, 56-65.
[Blombach 2009] Blombach, B.; Hans, S.; Bathe, B.; Eikmanns, B.J. Acetohydroxyacid synthase, a novel target for improvement of L-lysine production by Corynebacterium glutamicum (2009), Appl. Environ. Microbiol., 75, 419-427.
[Wada 2008] Wada, M.; Hijikata, N.; Aoki, R.; Takesue, N.; Yokota, A. Enhanced valine production in Corynebacterium glutamicum with defective H+-ATPase and C-terminal truncated acetohydroxyacid synthase (2008), Biosci. Biotechnol. Biochem., 72, 2959-2965.
[Kawai 2007] Kawai, K.; Kaku, K.; Izawa, N.; Shimizu, T.; Fukuda, A.; Tanaka, Y. A novel mutant acetolactate synthase gene from rice cells, which confers resistance to ALS-inhibiting herbicides (2007), J. Pestic. Sci., 32, 89-98.
[Kingsbury 2009] Kingsbury, J.M.; McCusker, J.H. Cytocidal amino acid starvation of Saccharomyces cerevisiae and Candida albicans acetolactate synthase (ilv2{Delta}) mutants is influenced by the carbon source and rapamycin (2009), Microbiology, 156, 929-939.
[Okuzaki 2007] Okuzaki, A.; Shimizu, T.; Kaku, K.; Kawai, K.; Toriyama, K. A novel mutated acetolactate synthase gene conferring specific resistance to pyrimidinyl carboxy herbicides in rice (2007), Plant Mol. Biol., 64, 219-224.
[Duggleby 2008] Duggleby, R.G.; McCourt, J.A.; Guddat, L.W. Structure and mechanism of inhibition of plant acetohydroxyacid synthase (2008), Plant Physiol. Biochem., 46, 309-324.
[Shimizu 2008] Shimizu, M.; Goto, M.; Hanai, M.; Shimizu, T.; Izawa, N.; Kanamoto, H.; Tomizawa, K.; Yokota, A.; Kobayashi, H. Selectable tolerance to herbicides by mutated acetolactate synthase genes integrated into the chloroplast genome of tobacco (2008), Plant Physiol., 147, 1976-1983.
[Lu 2007] Lu, Y.Q.; Baker, J.; Preston, C. The spread of resistance to acetolactate synthase inhibiting herbicides in a wind borne, self-pollinated weed species, Lactuca serriola L. (2007), Theor. Appl. Genet., 115, 443-450.
[Kaloumenos 2009] Kaloumenos, N.; Dordas, C.; Diamantidis, G.; Eleftherohorinos, I. Multiple Pro197 substitutions in the acetolactate synthase of corn poppy (Papaver rhoeas) confer resistance to tribenuron (2009), Weed Sci., 57, 362-368.
[Dasari 2011] Dasari, S.; Koelling, R. Cytosolic localization of acetohydroxyacid synthase Ilv2 and its impact on diacetyl formation during beer fermentation (2011), Appl. Environ. Microbiol., 77, 727-731.
[Kyselkova 2010] Kyselkova, M.; Janata, J.; Sagova-Mareckova, M.; Kopecky, J. Subunit-subunit interactions are weakened in mutant forms of acetohydroxy acid synthase insensitive to valine inhibition (2010), Arch. Microbiol., 192, 195-200.
[Lang 2011] Lang, Z.F.; Shen, J.J.; Cai, S.; Zhang, J.; He, J.; Li, S.P. Expression, characterization, and site-directed mutation of a multiple herbicide-resistant acetohydroxyacid synthase (rAHAS) from Pseudomonas sp. Lm10 (2011), Curr. Microbiol., 63, 145-150.
[Belenky 2012] Belenky, I.; Steinmetz, A.; Vyazmensky, M.; Barak, Z.; Tittmann, K.; Chipman, D.M. Many of the functional differences between acetohydroxyacid synthase (AHAS) isozyme I and other AHASs are a result of the rapid formation and breakdown of the covalent acetolactate-thiamin diphosphate adduct in AHAS I (2012), FEBS J., 279, 1967-1979.
[Singh 2011] Singh, V.; Chandra, D.; Srivastava, B.S.; Srivastava, R. Biochemical and transcription analysis of acetohydroxyacid synthase isoforms in Mycobacterium tuberculosis identifies these enzymes as potential targets for drug development (2011), Microbiology, 157, 29-37.
[Loschonsky 2014a] Loschonsky, S.; Wacker, T.; Waltzer, S.; Giovannini, P.P.; McLeish, M.J.; Andrade, S.L.; Mueller, M. Extended reaction scope of thiamine diphosphate dependent cyclohexane-1,2-dione hydrolase: from C-C bond cleavage to C-C bond ligation (2014), Angew. Chem. Int. Ed. Engl., 53, 14402-14406.
[Guo 2014] Guo, X.W.; Zhang, Y.H.; Cao, C.H.; Shen, T.; Wu, M.Y.; Chen, Y.F.; Zhang, C.Y.; Xiao, D.G. Enhanced production of 2,3-butanediol by overexpressing acetolactate synthase and acetoin reductase in Klebsiella pneumoniae (2014), Biotechnol. Appl. Biochem., 61, 707-715.
[Lee 2013a] Lee, M.; Lee, S.; Cho, J.; Ryu, S.; Koo, B.; Yoon, M. Role of a highly conserved and catalytically important glutamate-49 in the Enterococcus faecalis acetolactate synthase (2013), Bull. Korean Chem. Soc., 34, 669-672.
[Sommer 2015] Sommer, B.; von Moeller, H.; Haack, M.; Qoura, F.; Langner, C.; Bourenkov, G.; Garbe, D.; Loll, B.; Brueck, T. Detailed structure-function correlations of Bacillus subtilis acetolactate synthase (2015), ChemBioChem, 16, 110-118.
[Gokhale 2015] Gokhale, K.; Tilak, B. Mechanisms of bacterial acetohydroxyacid synthase (AHAS) and specific inhibitors of Mycobacterium tuberculosis AHAS as potential drug candidates against tuberculosis (2015), Curr. Drug Targets, 16, 689-699.
[Baig 2013] Baig, I.A.; Gedi, V.; Lee, S.C.; Koh, S.H.; Yoon, M.Y. Role of a highly conserved proline-126 in ThDP binding of Mycobacterium tuberculosis acetohydroxyacid synthase (2013), Enzyme Microb. Technol., 53, 243-249.
[Lee 2015] Lee, S.C.; Jung, I.P.; Baig, I.A.; Chien, P.N.; La, I.J.; Yoon, M.Y. Mutational analysis of critical residues of FAD-independent catabolic acetolactate synthase from Enterococcus faecalis V583 (2015), Int. J. Biol. Macromol., 72, 104-109.
[Zuljan 2014] Zuljan, F.A.; Repizo, G.D.; Alarcon, S.H.; Magni, C. alpha-Acetolactate synthase of Lactococcus lactis contributes to pH homeostasis in acid stress conditions (2014), Int. J. Food Microbiol., 188, 99-107.
[Nguyen 2016] Nguyen, D.; Lipscomb, G.; Schut, G.; Vaccaro, B.; Basen, M.; Kelly, R.; Adams, M. Temperature-dependent acetoin production by Pyrococcus furiosus is catalyzed by a biosynthetic acetolactate synthase and its deletion improves ethanol production (2016), Metab. Eng., 34, 71-79.
[Du 2013] Du, Y.; Zhang, H.; Hong, L.; Wang, J.; Zheng, X.; Zhang, Z. Acetolactate synthases MoIlv2 and MoIlv6 are required for infection-related morphogenesis in Magnaporthe oryzae (2013), Mol. Plant Pathol., 14, 870-884.
[Liu 2015] Liu, W.; Yuan, G.; Du, L.; Guo, W.; Li, L.; Bi, Y.; Wang, J. A novel Pro197Glu substitution in acetolactate synthase (ALS) confers broad-spectrum resistance across ALS inhibitors (2015), Pestic. Biochem. Physiol., 117, 31-38.
[Ochogavia 2014] Ochogavia, A.C.; Breccia, G.; Vega, T.; Felitti, S.A.; Picardi, L.A.; Nestares, G. Acetohydroxyacid synthase activity and transcripts profiling reveal tissue-specific regulation of ahas genes in sunflower (2014), Plant Sci., 224, 144-150.
[Brosnan 2016] Brosnan, J.T.; Vargas, J.J.; Breeden, G.K.; Grier, L.; Aponte, R.A.; Tresch, S.; Laforest, M. A new amino acid substitution (Ala-205-Phe) in acetolactate synthase (ALS) confers broad spectrum resistance to ALS-inhibiting herbicides (2016), Planta, 243, 149-159.
[Cheng 2016] Cheng, M.; Yoshiyasu, H.; Okano, K.; Ohtake, H.; Honda, K. Redirection of the reaction specificity of a thermophilic acetolactate synthase toward acetaldehyde formation (2016), PLoS ONE, 11, e0146146.
[Yamato 2013] Yamato, S.; Sada, Y.; Ikeda, H. Characterization of acetolactate synthase from sulfonylurea herbicide-resistant Schoenoplectus juncoides (2013), Weed Biol. Manag., 13, 104-113.
[Mestanza 2015] Mestanza, C.; Riegel, R.; Silva, H.; Vasquez, S. Characterization of the acetohydroxyacid synthase multigene family in the tetraploide plant Chenopodium quinoa (2015), Electron. J. Biotechnol., 18, 393-398 .
[Liu 2019] Liu, Y.; Wang, X.; Zhan, J.; Hu, J. The 138th residue of acetohydroxyacid synthase in Corynebacterium glutamicum is important for the substrate binding specificity (2019), Enzyme Microb. Technol., 129, 109357 .
[Vercellino 2018] Vercellino, R.B.; Pandolfo, C.E.; Breccia, G.; Cantamutto, M.; Presotto, A. AHAS Trp574Leu substitution in Raphanus sativus L. screening, enzyme activity and fitness cost (2018), Pest Manag. Sci., 74, 1600-1607 .
[Piao 2018] Piao, Z.; Wang, W.; Wei, Y.; Zonta, F.; Wan, C.; Bai, J.; Wu, S.; Wang, X.; Fang, J. Characterization of an acetohydroxy acid synthase mutant conferring tolerance to imidazolinone herbicides in rice (Oryza sativa) (2018), Planta, 247, 693-703 .
[Buffon 2020] Buffon, G.; Lamb, T.I.; Lopes, M.C.B.; Sperotto, R.A.; Timmers, L.F.S.M. Push it to the limit Identification of novel amino acid changes on the acetolactate synthase enzyme of rice that putatively confer high level of tolerance to different imidazolinones (2020), Front. Bioeng. Biotechnol., 8, 73.